Candidate Danio rerio genes, from OCR of the figure and alias matching: me1, fads2, cpt1b
Candidate Homo sapiens genes, from OCR of the figure and alias matching: ME1, FADS2, LPL, SET, CPT1B

Caption: . Schematic representation of a selected part of the PPAR signalling KEGG pathway using PathVisio 3.2.0. The pathway created was comprehensively modified from the KEGG pathway 03320, “PPAR signaling pathway” in Danio rerio to indicate the differentially expressed genes from the genomic analysis. Coloured squares next to the gene name represent the fold change in gene expression in TMCP-treated hepatocytes with respect to control. Marked up-regulation of genes is indicated by a red coloured box.
Paper: Tri-m-cresyl phosphate and PPAR/LXR interactions in seabream hepatocytes: revealed by computational modeling (docking) and transcriptional regulation of signaling pathways †Electronic supplementary information (ESI) available. See DOI: 10.1039/c5tx00314h . Francesco Alessandro Palermo, et al. Toxicol Res (Camb). 2016 Mar 1;5(2):471-481. PMC6061042, F3
Pathway figure: Tri-m-cresyl phosphate and PPAR/LXR interactions in seabream hepatocytes
